Molecular Mechanism of Natural Products Activating Wnt/Beta-Catenin Signaling Pathway for Improving Hair Loss
The Molecular Mechanism of Natural Products Activating Wnt/β-Catenin Signaling Pathway for Improving Hair Loss. Dong Wook Shin. Life (Basel). 2022 Nov;12(11):1856. PMC9693075, F1

Various factors interact with the Wnt/β-catenin signaling pathway in hair growth and hair loss, respectively.

Automatic matches of the figure's words to Homo sapiens gene names (unchecked): EGF, SHH, EGFR, SMO, GSK3B, CTNNB1, GLI1
